Candidate Homo sapiens genes, from OCR of the figure and alias matching: LRP6, PAK1, PRMT1, CTNNB1, APC, GSK3B

Caption: The Wnt growth factor triggers macropinocytosis by binding to co-receptors Frizzled (Fz) and LDL receptor-related protein 6 (Lrp6) on the cell surface. The stabilized upstream effector, β-catenin, can translocate into the nucleus and bind with TCF transcriptional factors to promote the expression of the downstream effector, Wnt3a, which can increase the uptake of extracellular proteins. The stabilization of β-catenin benefits from the functional incapacitation of the complex components, APC, Axin1, GSK3β, and CK1, that could destruct β-catenin. The vacuolar protein sorting 4 (Vps4) contributes to β-catenin accumulation in cancer cells. In addition, Wnt-driven macropinocytosis may require the protein arginine methyltransferase 1 (PRMT1) and Pak1 in cancer cells. However, the upstream effectors of PRMT1 and Pak1 in Wnt signaling pathway, are still unclear.
Paper: Macropinocytosis: mechanism and targeted therapy in cancers. Feng Xiao, et al. Am J Cancer Res. 2021;11(1):14-30. PMC7840718, F3
Pathway figure: Wnt growth factor triggers macropinocytosis by binding to co-receptors Frizzled (Fz) and LDL receptor-related protein 6 (Lrp6) on the cell surface
